A glycan

[Properties]
  Mass: 672.6 (Ser/Thr)
  Composition: (Gal)1 (GalNAc)1 (Neu5Gc)1 (Ser/Thr)1

Name of this glycan: (Gal)1 (GalNAc)1 (Neu5Gc)1 (Ser/Thr)1
KEGG glycan G00226

[Cross-references]
  GlyTouCan: G64851ON
  JCGGDB: JCGG-STR004601

[References]
  Gerken TA et al. Determination of the site-specific oligosaccharide distribution of the O-glycans attached to the porcine submaxillary mucin tandem repeat. Further evidence for the modulation of O-glycans side chain structures by peptide sequence. J Biol Chem 277:7736-51 (2002) PMID:11777921
